Type: protein
Organism: Homo sapiens

Targets:
- [this protein] up-regulates the activity of Metastasis (phenotype) (indirect). PMID 22002306
- [this protein] down-regulates the quantity of TIMP2 (indirect). PMID 19351864
- [this protein] down-regulates the activity of ESPL1 by binding. PMID 15737063
- [this protein] increases the expression of LGALS1 by transcriptional regulation (indirect). PMID 19351864
- [this protein] increases the expression of S100A4 by transcriptional regulation (indirect). PMID 19351864

Regulator: PTTG1
Identifier: O95997
Protein name: Securin